DMRT3 (Homo sapiens): relations recorded in Comparative Toxicogenomics Database
This database curates links between chemicals and genes. Its gene-to-gene pairs are inferred by rule, often only because both genes are linked to the same chemical, so the cited papers may not show a direct effect.

DMRT3 has its expression controlled by NOG [PMID 27188386].
DMRT3 is affected by aflatoxin B1 [PMID 27153756, 28458013]; arsenite(3-) [PMID 23974009]; benzo[a]pyrene [PMID 27901495]; bis(2-ethylhexyl) phthalate [PMID 31163220]; bisphenol A [PMID 31601247]; dorsomorphin [PMID 27188386]; entinostat [PMID 26272509, 27188386]; methylmercury chloride [PMID 28001369]; phenylmercury acetate [PMID 26272509, 27188386]; trichostatin A [PMID 24935251, 26272509, 27188386]; valproic acid [PMID 23179753, 24383497, 26272509, 27188386, 28001369, 29154799].